Pathway figure: Biosynthetic and proposed biosynthetic pathway for 18-carbon ketols, OPDA, and OPDA-containing MGDG
Paper: Wounding Stimulates the Accumulation of Glycerolipids Containing Oxophytodienoic Acid and Dinor-Oxophytodienoic Acid in Arabidopsis Leaves. Christen M. Buseman, et al. Plant Physiol. 2006 Sep;142(1):28-39. PMC1557605, Figure 1
Text mining of the figure suggests these Homo sapiens genes: COCH, CHDH

Caption: Biosynthetic and proposed biosynthetic pathway for 18-carbon ketols, OPDA, and OPDA-containing MGDG. Analogous pathways are thought to convert 16:3 to dnOPDA and 16-carbon ketols, and dnOPDA to JA via two cycles of β-oxidation. The relationship of OPDA- and dnOPDA-containing MGDG, DGDG, and PG to this process is not clear, as indicated by the question marks, but two possibilities are that (1) trienoic fatty acids are released from galactolipids (or PG), converted to OPDA or dnOPDA, then reincorporated into complex lipids, or (2) conversion of trienoic fatty acids to OPDA or dnOPDA takes place on the complex lipids, and these species are later released.
